Organism: Homo sapiens
Source: miRTarBase
Content: experimentally tested microRNA to target interactions; genes are those of the organism named

Weak evidence from HITS-CLIP, PMID 19536157 (4):
AHCY, MED8, PLCE1, SLC25A21

Weak evidence from HITS-CLIP, PMID 23313552 (5):
ANGEL1, PDE4D, SRD5A3, RABGEF1, SPAG9

Weak evidence from HITS-CLIP, PMID 23824327 (7):
- TLR6 (toll like receptor 6)
- MX2 (MX dynamin like GTPase 2)
- CA8 (carbonic anhydrase 8 (inactive))
- RBM27 (RNA binding motif protein 27)
- TG (thyroglobulin)
- REEP3 (receptor accessory protein 3)
- WSCD2 (WSC domain sialate O sulfotransferase 2)

Weak evidence from HITS-CLIP, PMID 27418678 (2):
ZC3H12D ZNF268

Weak evidence from HITS-CLIP, PMID 28735896 (1):
- CSNK1G1 (casein kinase 1 gamma 1)

Weak evidence from PAR-CLIP, PMID 20371350 (14):
TFDP1, SLFN11, GALNT4, SFT2D2, POC1B-GALNT4, RBM23, NDUFA12, CNGA3, PA2G4, PAWR, SLC5A3, EXOSC2, ZNF611, SLC30A1

Weak evidence from PAR-CLIP, PMID 21572407 (9):
HOXA10, KLHL24, PURB, WIPI2, HSPA13, SALL1, PPP2R5C, CTSE, NR1D2

Weak evidence from PAR-CLIP, PMID 22012620 (10):
SULT1B1 VKORC1L1 ARHGAP35 GOLT1B FZD5 RORA HGFAC EXO5 SOD2 LINC02873

Weak evidence from PAR-CLIP, PMID 22100165 (8):
MTMR6, CASP5, STOX2, GCG, AKR7A2, TMEM70, CDC14B, EDAR

Weak evidence from PAR-CLIP, PMID 22291592 (4):
AKR1B10 COL9A2 HOXA13 TOR1AIP2

Weak evidence from PAR-CLIP, PMID 23446348 (5):
ARID3B, CCNE2, FYRD1, HNRNPU, MRO

Weak evidence from PAR-CLIP, PMID 23592263 (20):
ACTB, ALG9, CCNT1, COASY, CRTAP, DAZAP2, EIF4H, HMGA1, LSM1, PHF13, RAD23B, REL, RNF41, SHOC2, SLC7A5, TOB2, TXNRD1, UCK2, WEE1, ZNF460

Weak evidence from PAR-CLIP, PMID 24398324 (2):
- RBM12B (RNA binding motif protein 12B)
- ZCCHC3 (zinc finger CCHC-type containing 3)

Weak evidence from PAR-CLIP, PMID 26701625 (7):
- SLC25A23 (solute carrier family 25 member 23)
- CELF1 (CUGBP Elav-like family member 1)
- LARP1 (La ribonucleoprotein 1, translational regulator)
- SIAH2 (siah E3 ubiquitin protein ligase 2)
- ZBTB37 (zinc finger and BTB domain containing 37)
- CHD3 (chromodomain helicase DNA binding protein 3)
- AURKA (aurora kinase A)

Weak evidence from PAR-CLIP, PMID 27292025 (1):
PCGF3

microRNA: hsa-miR-3611
